# MEF2B (myocyte enhancer factor 2B)

Organism: Homo sapiens
Source: PhosphoSitePlus regulatory sites

Modified sites with a known effect (2):
- K319 sumoylation: PTPPVSIkSERLSPA | process: transcription, inhibited | note: Phosphorylation-dependent sumoylation inhibited transcription. | PMID 23974956
- S324 phosphorylation: SIKSERLsPAPGGPG | function: sumoylation | process: transcription, inhibited | note: Phosphorylation-dependent sumoylation inhibited transcription. ; increases sumoylation at MEF2B iso2-K319 | PMID 23974956

Protein type: DNA-binding; Transcription factor
UniProt: Q02080-2
